Organism: Salmonella gallinarum (strain 287/91 / NCTC 13346)

Member: 7-cyano-7-deazaguanine synthase, gene queC (SG0466), UniProt B5R6V6, EC 6.3.4.20
  7-carboxy-7-carbaguanine + NH4(+) + 2 ATP => 7-cyano-7-carbaguanine + 2 AMP + 2 diphosphate + 2 H(+) [RHEA:27982]
  7-carboxy-7-carbaguanine + ATP + H(+) => 7-carboxyadenylyl-7-carbaguanine + diphosphate [RHEA:85175]
  7-carboxyadenylyl-7-carbaguanine + NH4(+) => 7-amido-7-carbaguanine + AMP + 2 H(+) [RHEA:85179]
  7-amido-7-carbaguanine + ATP => 7-iminomethyladenylyl-7-carbaguanine + diphosphate [RHEA:85183]
  7-iminomethyladenylyl-7-carbaguanine => 7-cyano-7-carbaguanine + AMP + H(+) [RHEA:85187]
  Cofactors: Zn(2+)
  Function: Catalyzes the ATP-dependent conversion of 7-carboxy-7-deazaguanine (CDG) to 7-cyano-7-deazaguanine (preQ(0)).
  Evidence for the pathway: by sequence model

Pathway: 7-cyano-7-deazaguanine biosynthesis (purine metabolism) in Salmonella gallinarum (strain 287/91 / NCTC 13346).
